Protein: IFITM1 (interferon induced transmembrane protein 1)
Species: Homo sapiens
Database: PhosphoSitePlus regulatory sites
Protein type: Cell cycle regulation; Membrane protein, integral; Membrane protein, multi-pass
UniProt: P13164

Modified sites with a known effect (1):
- K122 ubiquitylation: MLQIIQEkRGY____ | function: molecular association, regulation; intracellular localization | protein binding: AP3M1 (induced); AP3M2 (induced) | note: mutants K122A, R123A,  KR/AA  and  4KR+KR/AA,  but  not K122R and 4KR showed decreased or  complete loss of interaction with u3A and u3B;  -Regulation of endocytic trafficking and viral entry into the cell | PMID 25527505
